Relations of Homo sapiens ALG8 in KEGG, through Pathway Commons
The pairs below are inferred automatically from reactions and complexes. Any citations are for those, not for the pair itself.

ALG8 catalyses a step that follows the step catalysed by PIGB; PIGV.
ALG8 catalyses a step that precedes the step catalysed by PIGB; PIGV.